MNXR153168: CDPethanolamine:1,2-diacylglycerol ethanolaminephosphotransferase

Reaction: CMP + phosphatidylethanolamine + H(+) = CDP-ethanolamine + 1,2-Diacyl-sn-glycerol
Mass and charge balanced.
Compounds:
- CMP (MNXM1103302; chebi:60377), C9H12N3O8P, charge -2, SMILES NC1=NC(=O)N([C@@H]2O[C@H](COP(=O)([O-])[O-])[C@@H](O)[C@H]2O)C=C1
- phosphatidylethanolamine (MNXM115; chebi:16038), C7H12NO8P*2, charge 0, SMILES [*]C(=O)OCC(COP(=O)(O)OCCN)OC([*])=O
- H(+) (MNXM1; mnx:PROTON), H, charge 1, SMILES [H+]
- CDP-ethanolamine (MNXM1103456; chebi:57876), C11H19N4O11P2, charge -1, SMILES NC1=NC(=O)N([C@@H]2O[C@H](COP(=O)([O-])OP(=O)([O-])OCC[NH3+])[C@@H](O)[C@H]2O)C=C1
- 1,2-Diacyl-sn-glycerol (MNXM738571; seedM:cpd11423), C5H6O5*2, charge 0, SMILES [*]C(=O)OCC(CO)OC([*])=O
EC numbers: 2.7.8.1 (ethanolaminephosphotransferase)

The same reaction in each source database:
- ModelSEED rxn06092 (CDPethanolamine:1,2-diacylglycerol ethanolaminephosphotransferase; R02057): CDPethanolamine + 1,2-Diacyl-sn-glycerol = CMP + H+ + Phosphatidylethanolamine
